RPN11 (SGD:S000001900)
GO-CAM causal activity model. Organism: Saccharomyces cerevisiae S288C.

Annotated activities:
- RPN11 has metallopeptidase activity [sequence similarity: PMID 12183636]
- RPN11 acts in protein deubiquitination [mutant phenotype: PMID 12183636]
- RPN11 acts causally upstream of or within positive regulation of proteasomal ubiquitin-dependent protein catabolic process [genetic interaction: PMID 40411784]
- RPN11 acts in mitochondrial fission [mutant phenotype: PMID 19773362]
- RPN11 acts in peroxisome fission [mutant phenotype: PMID 19773362]
- RPN11 acts in proteasome assembly [mutant phenotype: PMID 20061387]
- RPN11 acts in proteasome storage granule assembly [mutant phenotype: PMID 23936414]
- RPN11 has zinc ion binding [automatically integrated combinatorial: PMID 30358795]
Other statements:
- RPN11 (located in cytosol) [direct assay: PMID 19773362]
- RPN11 (located in mitochondrion) [direct assay: PMID 19773362]
- RPN11 (located in nucleus) [direct assay: PMID 15210724]
- RPN11 (located in proteasome storage granule) [direct assay: PMID 18504300]
- RPN11 (part of proteasome regulatory particle, lid subcomplex) [direct assay: PMID 9741626]